One subsystem of Curated model of A. baumannii ATCC 19606 (BioModels MODEL2406250008), a genome-scale metabolic model of Acinetobacter baumannii ATCC 19606 = CIP 70.34 = JCM 6841: 3 reactions and 2 genes.

reaction | equation | compartment | EC | gene rule | PMID
4-Methylmuconolactone lyase (decyclizing) | 4-Methylmuconolactone <=> 3-Methyl-cis,cis-hexadienedioate | cytoplasm | 5.5.1.1 | PROKKA_02787 | -
dienelactone hydrolase | H2O + 3-Chloro-2-methyldienelactone <=> 3-Chloro-2-methylmaleylacetate | cytoplasm | 3.1.1.45 | PROKKA_02933 | -
dienelactone hydrolase | H2O + 2-Chloro-5-methyl-cis-dienelactone <=> 2-Chloro-5-methylmaleylacetate | cytoplasm | 3.1.1.45 | PROKKA_02933 | -

Genes: PROKKA_02787, PROKKA_02933

Subsystem: Toluene degradation; rn01120 Microbial metabolism in diverse environments